RHEA:47856: a ganglioside GD1a (d18:1(4E)) + H2O = a ganglioside GM1 (d18:1(4E)) + N-acetylneuraminate

Left side:
- a ganglioside GD1a (d18:1(4E)) [α-N-acetylneuraminosyl-(2→3)-β-D-galactosyl-(1→3)-N-acetyl-β-D-galactosaminyl-(1→4)-[α-N-acetylneuraminosyl-(2→3)]-β-D-galactosyl-(1→4)-β-D-glucosyl-(1↔1')-N-acylsphingosine(2−)]: CHEBI:78445; formula C67H111N4O39R, charge -2; SMILES *C(=O)N[C@@H](CO[C@@H]1O[C@H](CO)[C@@H](O[C@@H]2O[C@H](CO)[C@H](O[C@@H]3O[C@H](CO)[C@H](O)[C@H](O[C@@H]4O[C@H](CO)[C@H](O)[C@H](O[C@]5(C(=O)[O-])C[C@H](O)[C@@H](NC(C)=O)[C@H]([C@H](O)[C@H](O)CO)O5)[C@H]4O)[C@H]3NC(C)=O)[C@H](O[C@]3(C(=O)[O-])C[C@H](O)[C@@H](NC(C)=O)[C@H]([C@H](O)[C@H](O)CO)O3)[C@H]2O)[C@H](O)[C@H]1O)[C@H](O)/C=C/CCCCCCCCCCCCC
- H2O [water]: CHEBI:15377; formula H2O, charge 0; SMILES O
Right side:
- a ganglioside GM1 (d18:1(4E)) [α-N-acetylneuraminosyl-(2→3)-[β-D-galactosyl-(1→3)-N-acetyl-β-D-galactosaminyl-(1→4)]-β-D-galactosyl-(1→4)-β-D-glucosyl-(1↔1')--N-acylsphingosine(1−)]: CHEBI:77709; formula C56H95N3O31R, charge -1; SMILES *C(=O)N[C@@H](CO[C@@H]1O[C@H](CO)[C@@H](O[C@@H]2O[C@H](CO)[C@H](O[C@@H]3O[C@H](CO)[C@H](O)[C@H](O[C@@H]4O[C@H](CO)[C@H](O)[C@H](O)[C@H]4O)[C@H]3NC(C)=O)[C@H](O[C@]3(C(=O)[O-])C[C@H](O)[C@@H](NC(C)=O)[C@H]([C@H](O)[C@H](O)CO)O3)[C@H]2O)[C@H](O)[C@H]1O)[C@H](O)/C=C/CCCCCCCCCCCCC
- N-acetylneuraminate: CHEBI:35418; formula C11H18NO9, charge -1; SMILES CC(=O)N[C@H]1[C@H]([C@H](O)[C@H](O)CO)OC(O)(C(=O)[O-])C[C@@H]1O
Reaction SMILES (left to right): *C(=O)N[C@@H](CO[C@@H]1O[C@H](CO)[C@@H](O[C@@H]2O[C@H](CO)[C@H](O[C@@H]3O[C@H](CO)[C@H](O)[C@H](O[C@@H]4O[C@H](CO)[C@H](O)[C@H](O[C@]5(C(=O)[O-])C[C@H](O)[C@@H](NC(C)=O)[C@]([H])([C@H](O)[C@H](O)CO)O5)[C@H]4O)[C@H]3NC(C)=O)[C@H](O[C@]3(C(=O)[O-])C[C@H](O)[C@@H](NC(C)=O)[C@]([H])([C@H](O)[C@H](O)CO)O3)[C@H]2O)[C@H](O)[C@H]1O)[C@H](O)/C=C/CCCCCCCCCCCCC.[H]O[H]>>*C(=O)N[C@@H](CO[C@@H]1O[C@H](CO)[C@@H](O[C@@H]2O[C@H](CO)[C@H](O[C@@H]3O[C@H](CO)[C@H](O)[C@H](O[C@@H]4O[C@H](CO)[C@H](O)[C@H](O)[C@H]4O)[C@H]3NC(C)=O)[C@H](O[C@]3(C(=O)[O-])C[C@H](O)[C@@H](NC(C)=O)[C@]([H])([C@H](O)[C@H](O)CO)O3)[C@H]2O)[C@H](O)[C@H]1O)[C@H](O)/C=C/CCCCCCCCCCCCC.[H][C@@]1([C@H](O)[C@H](O)CO)OC(O)(C(=O)[O-])C[C@H](O)[C@H]1NC(C)=O
Status: approved, chemically balanced.
Specific form of: a ganglioside GD1a + H2O = a ganglioside GM1 + N-acetylneuraminate (RHEA:47832)

Enzymes curated in Swiss-Prot (6 proteins, 4 organisms):
- Homo sapiens (Human): NEU4, Sialidase-4 (Q8WWR8; physiological direction left-to-right; experimental; PMID:15847605); NEU3, Sialidase-3 (Q9UQ49; physiological direction left-to-right; curator inference; PMID:10405317, PMID:11298736, PMID:15847605)
- Mus musculus (Mouse): Neu4, Sialidase-4 (Q8BZL1; physiological direction left-to-right; by similarity); Neu3, Sialidase-3 (Q9JMH7; physiological direction left-to-right; experimental; PMID:14970224, PMID:17708748)
- Bos taurus (Bovine): NEU3, Sialidase-3 (O97859; physiological direction left-to-right; by similarity)
- Rattus norvegicus (Rat): Neu3, Sialidase-3 (Q99PW5; physiological direction left-to-right; by similarity)

Literature: PMID:14970224
